fangchinoline
Mus musculus, Comparative Toxicogenomics Database, MeSH C060802

Fangchinoline results in increased phosphorylation of protein:
- Cdc25b (PMID 38876226)

Interactions in context:
- fangchinoline results in decreased degradation of and results in increased expression of CCNB1 protein (PMID 38876226)

Effects on cell and tissue processes:
- fangchinoline results in decreased anaphase-promoting complex, in Oocytes (PMID 38876226)
- fangchinoline affects meiotic metaphase I, in Oocytes (PMID 38876226)
- fangchinoline affects polar body extrusion after meiotic divisions, in Oocytes (PMID 38876226)
